Organism: Escherichia coli K-12 MG1655
Source: RegulonDB 14.5
Location: 1966393-1972691, reverse strand
Promoter sequences: the transcription start is the capital letter

Genes in order:
1. tar (b1886): methyl-accepting chemotaxis protein Tar
2. tap (b1885): methyl-accepting chemotaxis protein Tap
3. cheR (b1884): chemotaxis protein methyltransferase
4. cheB (b1883): protein-glutamate methylesterase/protein glutamine deamidase
5. cheY (b1882): chemotaxis protein CheY
6. cheZ (b1881): chemotaxis protein CheZ

Transcription units:
- tar, tap, cheR, cheB, cheY, cheZ, from promoter tarp (sigma28), start -25 from tar, sequence caatttcgcggcgggtggcatcagcaataaagtttcccccctccttgccgataacgagatCaacttgttttcaggaaggtg; activated by FNR. Strong evidence, PMID 2644646, 353036, 6307970, 7045071, 9209042, 31540875, 32385082, 31992590.

Operon: tar-tap-cheRBYZ
